MNXR193701: reaction in the MetaNetX namespace

Reaction: UDP-3-acetamido-2-amino-2,3-dideoxy-alpha-D-glucuronate + L-serine = UDP-3-acetamido-2-(seryl)amino-2,3-dideoxy-alpha-D-glucuronate + H2O
Mass and charge balanced.

The same reaction in each source database:
- MetaCyc RXN-22155: UDP-3-acetamido-2-amino-2,3-dideoxy-alpha-D-glucuronate + L-serine => UDP-3-acetamido-2-(seryl)amino-2,3-dideoxy-alpha-D-glucuronate + H2O
